lipopolysaccharide biosynthetic gene cluster from Xanthomonas campestris pv. campestris (MIBiG BGC0000774)

Organism: Xanthomonas campestris pv. campestris (NCBI taxon 340)
Biosynthetic class: saccharide, lipopolysaccharide (glycosyltransferase wxcL; glycosyltransferase wxcC; glycosyltransferase wxcA)
Locus: AF204145.1. Evidence linking the locus to the compound: Knock-out studies
Annotation: completeness complete, quality questionable.

Compounds
lipopolysaccharide

Genes, in cluster order
wxcX (AAK53494.1; 212 aa, + strand): conserved protein involved in carbohydrate biosynthesis
lpsJ (AAK53493.1; 212 aa, - strand): beta-subunit of putative 3-oxoacid CoA-transferase
lpsI (AAK53462.1; 242 aa, - strand): alpha subunit of putative 3-oxoacid CoA-transferase
xanA (AAA27610.1; 448 aa, + strand): phosphoglucomutase / phosphomannomutase. role: precursor biosynthesis (shown by activity assay); EC 5.4.2.2, 5.4.2.8
xanB (AAK53463.1; 467 aa, + strand): phosphomannose isomerase / GDP-mannose pyrophosphorylase. role: precursor biosynthesis (shown by activity assay); domains NTP_transf_3, MannoseP_isomer; EC 5.3.1.8, 2.7.7.13
rmlD (AAK53464.1; 302 aa, - strand): dTDP-4-dehydrorhamnose reductase. role: precursor biosynthesis (shown by knock-out); domain order NAD_binding_4; EC 1.1.1.133
rmlC (AAK53465.1; 185 aa, - strand): dTDP-4-dehydrorhamnose 3,5-epimerase. role: precursor biosynthesis; domains dTDP_sugar_isom; EC 5.1.3.13
rmlA (AAA16191.1; 295 aa, - strand): glucose-1-phosphate thymidylyltransferase. role: precursor biosynthesis (shown by knock-out); domains NTP_transf_3; EC 2.7.7.24
rmlB (AAK53466.1; 351 aa, - strand): dTDP-glucose 4,6-dehydratase. role: precursor biosynthesis; domain order NAD_binding_4; EC 4.2.1.46
etfS (AAK53467.1; 248 aa, + strand): putative electron-transferring flavoprotein beta subunit
etfL (AAK53468.1; 314 aa, + strand): putative electron-transferring flavoprotein alpha subunit
wxcH (AAK53469.1; 115 aa, + strand): WxcH. predicted role: biosynthetic, additional; domains MannoseP_isomer
wxcK (AAK53470.1; 367 aa, + strand): nucleotide sugar aminotransferase. role: precursor biosynthesis; domain order Beta_elim_lyase
wxcL (AAK53471.1; 323 aa, + strand): glycosyltransferase. role: scaffold biosynthesis; domains Glycos_transf_2
wxcM (AAK53472.1; 309 aa, + strand): bifunctional nucleotide hexosamine acetyltransferase / isomerase. role: precursor biosynthesis
wxcN (AAK53473.1; 146 aa, + strand): putative integral membrane protein WxcN
wxcO (AAK53474.1; 750 aa, + strand): integral membrane protein
rmd (AAK53475.1; 312 aa, - strand): GDP-4-dehydro-D-rhamnose reductase. role: precursor biosynthesis (shown by knock-out); domain order NAD_binding_4; EC 1.1.1.187
gmd (AAK53476.1; 344 aa, - strand): GDP-mannose 4,6-dehydratase. role: precursor biosynthesis; domains RmlD_sub_bind; EC 4.2.1.47
wxcE (AAK53477.1; 211 aa, - strand): Unknown
wxcD (AAK53478.1; 581 aa, - strand): putative glycosyltransferase. role: scaffold biosynthesis (shown by knock-out); domains Glycos_transf_1
wxcC (AAK53479.1; 353 aa, - strand): glycosyltransferase. role: scaffold biosynthesis (shown by knock-out); domains Glycos_transf_1
wxcB (AAK53480.1; 762 aa, - strand): putative protein kinase
wzt (AAK53481.1; 428 aa, - strand): ATP-binding component of an ABC-type polysaccharide exporter. role: transport (shown by knock-out)
wzm (AAK53482.1; 261 aa, - strand): permease protein of an ABC-type polysaccaharide exporter. role: transport
wxcA (AAK53483.1; 461 aa, - strand): glycosyltransferase. role: scaffold biosynthesis (shown by knock-out); domains Glycos_transf_1
uptH (AAK53484.1; 399 aa, - strand): cystathionine gamma-synthase. predicted role: biosynthetic, additional; domain order Aminotran_5; EC 2.5.1.48
uptG (AAK53485.1; 456 aa, - strand): cystathionine beta-lyase. predicted role: biosynthetic, additional; domains PALP; EC 4.4.1.8
uptF (AAK53486.1; 164 aa, - strand): UptF
uptE (AAK53487.1; 296 aa, - strand): putative outer membrane protein UptE precursor
uptD (AAK53488.1; 127 aa, - strand): putative outer membrane protein UptD precursor
uptC (AAK53489.1; 377 aa, + strand): type II secretion system protein-like protein
uptB (AAK53490.1; 220 aa, - strand): putative maleylacetoacetate isomerase. predicted role: biosynthetic, additional; domains GST_N_3; EC 5.2.1.2
uptA (AAK53491.1; 329 aa, - strand): putative dioxygenase. domain order PKS_Docking_Cterm
rhlE (AAK53492.1; 202 aa, + strand): putative ATP-dependent RNA helicase. predicted role: other

References: PMID 18304669, PMID 11589581, PMID 8253667, PMID 1370280